Reaction: a 1-phosphatidyl-1D-myo-inositol 4-phosphate + phosphate = a 1-phosphatidyl-1D-myo-inositol 3,4-bisphosphate + H2O
Mass and charge balanced.
Compounds:
- a 1-phosphatidyl-1D-myo-inositol 4-phosphate (MNXM727358; metacycM:CPD-1108), C11H15O16P2*2, charge -3, SMILES [*]C(=O)OC[C@H](COP(=O)([O-])O[C@H]1[C@H](O)[C@@H](O)[C@H](OP(=O)([O-])[O-])[C@@H](O)[C@H]1O)OC([*])=O
- phosphate (MNXM9; chebi:43474), HO4P, charge -2, SMILES [H]OP(=O)([O-])[O-]
- a 1-phosphatidyl-1D-myo-inositol 3,4-bisphosphate (MNXM732415; metacycM:1-PHOSPHATIDYL-1D-MYO-INOSITOL-34-BISPH), C11H14O19P3*2, charge -5, SMILES [*]C(=O)OC[C@H](COP(=O)([O-])O[C@H]1[C@H](O)[C@@H](O)[C@H](OP(=O)([O-])[O-])[C@@H](OP(=O)([O-])[O-])[C@H]1O)OC([*])=O
- H2O (WATER; mnx:WATER), H2O, charge 0, SMILES [H]O[H]

The same reaction in each source database:
- MetaCyc: a 1-phosphatidyl-1D-myo-inositol 3,4-bisphosphate + H2O => a 1-phosphatidyl-1D-myo-inositol 4-phosphate + phosphate

Names: phosphatidylinositol-3,4,5-trisphosphate 3-phosphatase
EC numbers: 3.1.3.67 (phosphatidylinositol-3,4,5-trisphosphate 3-phosphatase)
Source identifiers: MetaCyc RXN-10947
MetaNetX MNXR146019
